KIR2DL4 (Homo sapiens): relations recorded in Comparative Toxicogenomics Database
Gene-to-gene relations here were derived automatically, often by joining two papers through a shared chemical. They need not mean that one gene acts on the other.

KIR2DL4 changes the state of IFNG [PMID 18945643].
KIR2DL4 has its state changed by SLC28A1 [PMID 18945643, 19139132].
KIR2DL4 is affected by 3,3',4,4',5-pentachlorobiphenyl [PMID 23146750]; 3-methylcholanthrene [PMID 20348232]; 5-azacytidine [PMID 18945643]; Arsenic [PMID 18414638]; CGP 52608 [PMID 28238834]; benzo[a]pyrene [PMID 27901495]; butanal [PMID 26079696]; pentanal [PMID 26079696]; polychlorobiphenyl [PMID 21334430]; quercitrin [PMID 25193878]; silicon dioxide [PMID 25895662].
KIR2DL4 is in a complex with AHR; ETS1; RORA; RUNX1; SP1.